Regulon: yybP-ykoY regulon
Species: Vibrio splendidus LGP32
Database: RegPrecise 3
Regulator family: RF00080
Regulog: yybP-ykoY - Vibrionales
Regulator type: RNA regulatory element
Size: 2 genes in 2 operons
Method: comparative genomics reconstruction; positions are relative to the first gene's start codon

Regulated operons:
Operon COG2119
  Element: TCGCGGTCTTTGGGG... at -209 (score 47.1)
  COG2119 (VS_0035): hypothetical protein
Operon ykoY
  Element: TTATCCACGCGTTTG... at -155 (score 49.6)
  ykoY (VS_II0779): Integral membrane protein TerC
